Reaction: Fe(II)-heme o (MNXM1107744) + 2 NADP(+) (MNXM5) + H2O (WATER) = Heme A (MNXM737850) + 2 NADPH (MNXM738702)
Mass and charge balanced.
Compounds:
- Fe(II)-heme o (MNXM1107744; chebi:60530), C49H56FeN4O5, charge -2, SMILES C=CC1=C(C)C2=[N+]3C1=CC1=C(C)C(CCC(=O)[O-])=C4C=C5C(CCC(=O)[O-])=C(C)C6=[N+]5[Fe-2]3(N3C(=C6)C(C)=C([C@@H](O)CC/C=C(\C)CC/C=C(\C)CCC=C(C)C)C3=C2)N14
- NADP(+) (MNXM5; chebi:58349), C21H25N7O17P3, charge -3, SMILES NC(=O)C1=CC=C[N+]([C@@H]2O[C@H](COP(=O)([O-])OP(=O)([O-])OC[C@H]3O[C@@H](N4C=NC5=C4N=CN=C5N)[C@H](OP(=O)([O-])[O-])[C@@H]3O)[C@@H](O)[C@H]2O)=C1
- H2O (WATER; mnx:WATER), H2O, charge 0, SMILES [H]O[H]
- Heme A (MNXM737850; keggC:C15670), C49H56FeN4O6, charge 0, SMILES C=CC1=C(C)/C2=C/C3=C(C(O)CC/C=C(\C)CC/C=C(\C)CCC=C(C)C)C(C)=C4/C=C5\N=C(/C=C6C(/CCC(=O)O)=C(C)/C(=C/C1=N2)N/6[Fe]N43)C(CCC(=O)O)=C5C=O
- NADPH (MNXM738702; chebi:57783), C21H26N7O17P3, charge -4, SMILES NC(=O)C1=CN([C@@H]2O[C@H](COP(=O)([O-])OP(=O)([O-])OC[C@H]3O[C@@H](N4C=NC5=C4N=CN=C5N)[C@H](OP(=O)([O-])[O-])[C@@H]3O)[C@@H](O)[C@H]2O)C=CC1

The same reaction in each source database:
- BiGG: 2 H+ + Heme A C49H55FeN4O6 + 2 Nicotinamide adenine dinucleotide phosphate - reduced = H2O H2O + Heme O C49H56FeN4O5 + 2 Nicotinamide adenine dinucleotide phosphate

Names: Heme a synthase (mitochondria)

Source identifiers: BiGG HEMEASM_m
MetaNetX MNXR158125
